MNXR206314: reaction in the MetaNetX namespace

Reaction: 1-Dihomo-Linolenoylglycerophosphoethanolamine (20:3, Delta 8, 11, 14) (MNXM1560722) [side 1] = 1-Dihomo-Linolenoylglycerophosphoethanolamine (20:3, Delta 8, 11, 14) (MNXM1560722) [side 2]
Mass and charge balanced. Transport between compartments.
Compounds:
- 1-Dihomo-Linolenoylglycerophosphoethanolamine (20:3, Delta 8, 11, 14) (MNXM1560722; vmhM:pedh203_hs), C25H46NO7P, charge 0, SMILES CCCCCC=CCC=CCC=CCCCCCCC(=O)OCC(O)COP(=O)(O)OCCN

The same reaction in each source database:
- VMH PEDH203_HSt1e: 1-Dihomo-Linolenoylglycerophosphoethanolamine (20:3, Delta 8, 11, 14) [extracellular] => 1-Dihomo-Linolenoylglycerophosphoethanolamine (20:3, Delta 8, 11, 14) [cytosol]
